TRAPPC2L: pathway-derived functional interactions
Reactome functional interaction network. Organism: Homo sapiens.

- TRAPPC2L acts on [catalysis, same complex, shared input] RAB1A.
- TRAPPC2L acts on [catalysis] CHM, CHML, GDI1, GDI2.
- TRAPPC2L is acted on by [catalysis] CSNK1D.
- TRAPPC2L is functionally linked, without direction, to [same complex, shared input] AREG, CD59, CNIH1, CNIH2, CNIH3, COL7A1, CTSC, CTSZ, F5, F8, FOLR1, GOLGA2, GORASP1, GOSR2, GRIA1, LMAN1, MCFD2, SEC13, SEC22B, SEC23A, SEC23IP, SEC24A, SEC24B, SEC24C, SEC24D, SEC31A, SERPINA1, STX5, TGFA, TMED10, TMED2, USO1.
- TRAPPC2L is functionally linked, without direction, to [same complex] TRAPPC1, TRAPPC10, TRAPPC11, TRAPPC12, TRAPPC13, TRAPPC2B, TRAPPC3, TRAPPC4, TRAPPC5, TRAPPC6A, TRAPPC6B, TRAPPC8, TRAPPC9.